RRN3 (RRN3 RNA polymerase I transcription factor homolog (S. cerevisiae))
Signalling relations curated in SPIKE. Organism: Homo sapiens.

- Member of: RNA Polymerase I (complex); Active RNA Polymerase I (complex)
- Interacts with: SET [PMID 17318177]